RNA-binding protein 44
KEGG ortholog K25080
Symbol: RBM44

## Functional classification
* KEGG Orthology (KO) > Brite Hierarchies > Protein families: signaling and cellular processes > Domain-containing proteins not elsewhere classified
* Domain-containing proteins not elsewhere classified > Other domain-containing proteins > RRM domain-containing proteins

## Genes in model organisms
* Homo sapiens (human): RBM44
* Mus musculus (house mouse): Rbm44
* Rattus norvegicus (rat): Rbm44
* Danio rerio (zebrafish): rbm44

## References
* Iwamori T et al. Identification and characterization of RBM44 as a novel intercellular bridge protein. PLoS One 6:e17066 (2011) PMID:21364893
